ALDOC (Homo sapiens): relations recorded in HumanCyc
The pairs below are inferred automatically from reactions and complexes. Any citations are for those, not for the pair itself.

ALDOC catalyses a step that follows the step catalysed by DERA [PMID 4982047]; TKT [PMID 4982047, 6765112, 8419340, 12626877]; TKTL1 [PMID 4982047]; TKTL2 [PMID 4982047, 6765112, 12626877].
ALDOC catalyses a step that precedes the step catalysed by GNPAT [PMID 2996495, 3355497, 4982047, 6284103, 6298387, 6696436 and 7 more]; GPD1 [PMID 2996495, 3355497, 3943520, 4982047, 6284103, 6298387 and 8 more]; TALDO1 [PMID 3355497, 4982047, 6696436, 6765112, 7717389, 8300619 and 8 more].